A mathematical model
Converted automatically from a diagram. The converter did not recognize some arrows, so a reaction below may stand for an inhibition or another kind of link.


Species
- 4α-hydroxymethyl-
5α-cholesta-8,24-dien-3β-ol: symbol species_0; initial 0
- 24,25-dihydrolanosterol: symbol species_1; initial 0
- Idi2: symbol species_2; initial 0; GeneID 320581
- Zymosterone: symbol species_3; initial 0
- Dimethylallyl-PP: symbol species_4; initial 0
- Cyp46a1: symbol species_5; initial 0; GeneID 13116
- Mvk: symbol species_6; initial 0; GeneID 17855
- Acetoacetyl-CoA: symbol species_7; initial 0
- Fasn: symbol species_8; initial 0; Ensembl ENSMUSG00000025153
- Nsdhl: symbol species_9; initial 0; UniProt Q9R1J0 Nsdhl
- 4α-hydroxymethyl-5α-
cholesta-8-en-3β-ol
: symbol species_10; initial 0
- c3e0a: symbol species_11; initial 0
- CE(16:1): symbol species_12; initial 0. Assuming this is omega-7 type
- Cyp27a1: symbol species_13; initial 0; GeneID 104086
- 4α-formyl-5α-
cholesta-8,24-dien-3β-ol: symbol species_14; initial 0
- Abca1: symbol species_15; initial 0; Ensembl ENSMUSG00000015243
- a19bf: symbol species_16; initial 0
- 3-keto-4alpha-methyl-zymosterol: symbol species_17; initial 0
- Mvd: symbol species_18; initial 0; GeneID 192156
- Squalene: symbol species_19; initial 0
- 32-Oxolanosterol: symbol species_20; initial 0
- Fads2: symbol species_21; initial 0; Ensembl ENSMUSG00000024665
- Dhcr7: symbol species_22; initial 0; GeneID 13360
- 4alpha-methyl zymosterol: symbol species_23; initial 0. C12CC[C@@]3([H])C(C)[C@@H](O)CC[C@]3(C)C=1CC[C@]1(C)[C@@]([H])([C@@](C)([H])CC/C=C(\C)/C)CC[C]21H
- 4,4-dimethylcholesta-8,14-dienol: symbol species_24; initial 0. C12CC[C@@]3([H])C(C)(C)[C@@H](O)CC[C@]3(C)C=1CC[C@]1(C)[C@@]([H])([C@@](C)([H])CC/CC(\C)/C)CC=[C@@]21C
- cf9f1: symbol species_25; initial 0
- Hsd17b7: symbol species_26; initial 0; GeneID 15490
- Kandutsch-
Russell 
Pathway: symbol species_27; initial 0
- Pmvk: symbol species_28; initial 0; GeneID 68603
- Soat2: symbol species_29; initial 0; GeneID 223920
- Desmosterol: symbol species_30; initial 0
- 4α-formyl-4β-methyl-5α-
cholesta-8-en-3β-ol: symbol species_31; initial 0
- c731c: symbol species_32; initial 0
- Elovl3: symbol species_33; initial 0; Ensembl ENSMUSG00000038754
- Lss: symbol species_34; initial 0; GeneID 16987
- 14-demethyl-lanosterol: symbol species_35; initial 0
- Zymostenol: symbol species_36; initial 0
- 7-dehdrocholesterol: symbol species_37; initial 0
- 7-oxocholesterol: symbol species_38; initial 0
- Mevalonate-5-PP: symbol species_39; initial 0
- Sc5d: symbol species_40; initial 0; GeneID 235293
- Cholestadienol: symbol species_41; initial 0. aka 24-dehydrolathosterol
- Mylip (IDOL): symbol species_42; initial 0; Ensembl ENSMUSG00000038175
- Cholesterol: symbol species_43; initial 0
- Zymostenone: symbol species_44; initial 0
- Acsl3: symbol species_45; initial 0; Ensembl ENSMUSG00000032883
- Tm7sf2: symbol species_46; initial 0; UniProt Q71KT5 Tm7sf2
- 24,25-epoxycholesterol: symbol species_47; initial 0
- Elovl5: symbol species_48; initial 0; Ensembl ENSMUSG00000032349
- Fdft1: symbol species_49; initial 0; GeneID 14137
- Idi1: symbol species_50; initial 0; GeneID 319554
- 32-hydroxylanosterol: symbol species_51; initial 0
- others: symbol species_52; initial 0
- Msmo1: symbol species_53; initial 0; UniProt Q9CRA4 Msmo1
- c1a72: symbol species_54; initial 0
- 4beta-hydroxycholesterol: symbol species_55; initial 0
- Acat2: symbol species_56; initial 0; UniProt Q8CAY6 Acat2
- Lbr: symbol species_57; initial 0; UniProt Q3U9G9 Lbr
- Nr1h2: symbol species_58; initial 0; Ensembl ENSMUSG00000060601
- 4,4-dimethylcholesta-8,11,24-trienol: symbol species_59; initial 0
- HMG-CoA: symbol species_60; initial 0
- Mevalonate-5-P: symbol species_61; initial 0
- 4α-formyl-5α-
cholesta-8-en-3β-ol: symbol species_62; initial 0
- 4α-carboxy-5α-
cholesta-8-en-3β-ol: symbol species_63; initial 0
- Diepoxy-squalene: symbol species_64; initial 0
- Lanosterol: symbol species_65; initial 0
- 3beta-hydroxylanost-
8-en-32-al: symbol species_66; initial 0
- Acetyl-CoA: symbol species_67; initial 0
- PreSqualene-PP: symbol species_68; initial 0. Annotated while assuming this compound is actually presqualene-diphosphate
- IPP: symbol species_69; initial 0
- Cyp51A1: symbol species_70; initial 0; UniProt Q8K0C4 Cyp51a1
- Sqle: symbol species_71; initial 0; GeneID 20775
- 4α-hydroxymethyl-4β-methyl-
5α-cholesta-8,24-dien-3β-ol: symbol species_72; initial 0
- Soat1: symbol species_73; initial 0; GeneID 20652
- Acsl1: symbol species_74; initial 0; Ensembl ENSMUSG00000018796
- Hmgcs1: symbol species_75; initial 0; GeneID 208715
- b514b: symbol species_76; initial 0
- Acyl-CoA: symbol species_77; initial 0
- Srebf1: symbol species_78; initial 0; Ensembl ENSMUSG00000020538
- bf311: symbol species_79; initial 0
- Geranyl-PP: symbol species_80; initial 0
- Cholestenone: symbol species_81; initial 0
- 27-hydroxycholesterol: symbol species_82; initial 0
- 4-methyl-4-carboxy
zymostenone: symbol species_83; initial 0. C12CC[C@@]3([H])C(C)(COOH)[C@@H](O)CC[C@]3(C)C=1CC[C@]1(C)[C@@]([H])([C@@](C)([H])CC/CC(\C)/C)CC[C]21H
- Mevalonic acid: symbol species_84; initial 0
- 4-alpha-methyl-cholest-8-enone: symbol species_85; initial 0
- be5a1: symbol species_86; initial 0
- a0779: symbol species_87; initial 0
- Cholesteryl esters (CE): symbol species_88; initial 0
- 4α-formyl-4β-methyl-
5α-cholesta-8,24-dien-3β-ol: symbol species_89; initial 0
- Acsl4: symbol species_90; initial 0; Ensembl ENSMUSG00000031278
- Bloch Pathway: symbol species_91; initial 0
- Farnesyl-PP: symbol species_92; initial 0
- Ch25h: symbol species_93; initial 0; GeneID 12642
- 4α-hydroxymethyl-4β-methyl-5α-
cholesta-8-en-3β-ol: symbol species_94; initial 0
- Cyp7a1: symbol species_95; initial 0; UniProt Q64505 Cyp7a1
- Acat1: symbol species_96; initial 0; UniProt Q8QZT1 Acat1
- Oleic acid: symbol species_97; initial 0. Aka C18:1 (omega 9)
- Fdps: symbol species_98; initial 0; GeneID 110196
- 4alpha-methylcholest-8-en-3beta-ol: symbol species_99; initial 0
- Dhcr24: symbol species_100; initial 0; UniProt Q8VCH6 Dhcr24
- 7-dehydodesmosterol: symbol species_101; initial 0
- Tm7fs2: symbol species_102; initial 0; GeneID 73166
- Isopentenyl-PP: symbol species_103; initial 0
- Acot1: symbol species_104; initial 0; Ensembl ENSMUSG00000072949
- Squalene-2,3-epoxide: symbol species_105; initial 0
- 4α-carboxyzymosterol: symbol species_106; initial 0
- Elovl2: symbol species_107; initial 0; Ensembl ENSMUSG00000021364
- Srebf2: symbol species_108; initial 0; Ensembl ENSMUSG00000022463
- Hmgcs2: symbol species_109; initial 0; GeneID 15360
- Scd1: symbol species_110; initial 0; Ensembl ENSMUSG00000037071
- Lathosterol: symbol species_111; initial 0
- Elovl4: symbol species_112; initial 0; Ensembl ENSMUSG00000032262
- Ggps1: symbol species_113; initial 0; GeneID 14593
- 25-hydroxycholesterol: symbol species_114; initial 0
- Ebp: symbol species_115; initial 0; GeneID 13595
- CE(18:1): symbol species_116; initial 0. Assuming this is omega-7 type
- Nr1h3: symbol species_117; initial 0; Ensembl ENSMUSG00000002108
- 7alpha-hydroxycholesterol: symbol species_118; initial 0
- Nsdhl: symbol species_119; initial 0; UniProt Q9R1J0 Nsdhl
- Zymosterol: symbol species_120; initial 0
- Fads1: symbol species_121; initial 0; Ensembl ENSMUSG00000010663
- Dhcr24: symbol species_122; initial 0; GeneID 74754
- Vitamin D metabolism: symbol species_123; initial 0
- Fatty acid biosynthesis: symbol species_124; initial 0
- 4-methyl-4-carboxy
zymosterone: symbol species_125; initial 0. C12CC[C@@]3([H])C(C)(COOH)[C@@H](O)CC[C@]3(C)C=1CC[C@]1(C)[C@@]([H])([C@@](C)([H])CC/C=C(\C)/C)CC[C]21H
- b4b55: symbol species_126; initial 0
- Scd2: symbol species_127; initial 0; UniProt P13011 Scd2
- Hmgcr: symbol species_128; initial 0; GeneID 15357
- 24S-hydroxycholesterol: symbol species_129; initial 0
- lanost-8-en-
3beta,30-diol: symbol species_130; initial 0
- b666f: symbol species_131; initial 0
- 4,4-dimethylcholest-8-enol: symbol species_132; initial 0
- Abcg1: symbol species_133; initial 0; Ensembl ENSMUSG00000024030
- 9Z-palmitoleic acid: symbol species_134; initial 0. Assuming this is omega 7-type
- Acot2: symbol species_135; initial 0; Ensembl ENSMUSG00000021226

Reactions
1. idab8b0e0e (biochemical reaction): 4α-hydroxymethyl-4β-methyl-5α-
cholesta-8-en-3β-ol => 4α-formyl-4β-methyl-5α-
cholesta-8-en-3β-ol
   catalyst: Msmo1
   rhea 46821, PMID 23583456
   EC:1.14.18.9
2. id3919ac31 (catalysis): Diepoxy-squalene => 24,25-epoxycholesterol
3. idbf581684 (biochemical reaction): Mevalonic acid => Mevalonate-5-P
   catalyst: Mvk
   rhea 17066
   EC:2.7.1.36
4. a92d2: 4alpha-methyl zymosterol => 4α-carboxyzymosterol
   catalyst: Msmo1
   rhea 47056, PMID 23558541
   EC:1.14.18.9
5. idb494995e (biochemical reaction): Squalene-2,3-epoxide => Lanosterol
   catalyst: Lss
   rhea 14622
   EC:5.4.99.7
6. id74e4bb64 (biochemical reaction): 7-dehydodesmosterol => Desmosterol
   catalyst: Dhcr7
   rhea 46741
   EC:1.3.1.21
7. c3a10: 25-hydroxycholesterol => Srebf2
8. ide48aa9b2 (biochemical reaction): IPP => Geranyl-PP
   rhea 22409
   EC:2.5.1.1
9. id58c774ca (biochemical reaction): 7alpha-hydroxycholesterol => 7-oxocholesterol
   rhea 68742
10. id2ae1dd57 (biochemical reaction): Mevalonate-5-PP => Isopentenyl-PP
   catalyst: Mvd
   rhea 23733
   EC:4.1.1.33
11. b43bb (biochemical reaction): Zymosterol => Zymostenol
   catalyst: Dhcr24 (species_100)
   rhea 36401, PMID 23558541
12. id5306bb6a (biochemical reaction): 32-Oxolanosterol => 4,4-dimethylcholesta-8,11,24-trienol
   catalyst: Cyp51A1
   EC:1.14.14.154
13. id8fbcd258 (biochemical reaction): 4,4-dimethylcholest-8-enol => 4α-hydroxymethyl-4β-methyl-5α-
cholesta-8-en-3β-ol
   catalyst: Msmo1
   rhea 46817, PMID 23583456
   EC:1.14.18.9
14. idc3892106 (biochemical reaction): Cholesterol => 25-hydroxycholesterol
   catalyst: Ch25h
   rhea 46133
   EC:1.14.99.38
15. idd5b4b329 (biochemical reaction): Cholesterol + Acyl-CoA => c3e0a
   catalyst: b4b55
   rhea 17730
   EC:2.3.1.26
16. ida256d51e: 14-demethyl-lanosterol => 4-methyl-4-carboxy
zymosterone
   catalyst: Msmo1
   rhea 55245
   EC:1.14.18.9
17. id592ed15c (biochemical reaction): Cholesterol => Cholestenone
18. id52df97ba (biochemical reaction): Zymostenone => Zymostenol
   catalyst: Hsd17b7
   rhea 46853, PMID 23583456
   EC:1.1.1.270
19. id8a84238a (biochemical reaction): Geranyl-PP => Farnesyl-PP
   catalyst: b514b
   rhea 19362
   EC:2.5.1.10
20. idcca7a0a1 (biochemical reaction): 7-dehdrocholesterol => Cholesterol
   catalyst: Dhcr7
   rhea 23986, PMID 23558541
   EC:1.3.1.21
21. id725b92cf (biochemical reaction): 4α-hydroxymethyl-5α-
cholesta-8-en-3β-ol
 => 4α-formyl-5α-
cholesta-8-en-3β-ol
   catalyst: Msmo1
   rhea 46841, PMID 23583456
   EC:1.14.18.9
22. a0c53: Desmosterol => Srebf1
23. idcf685ec9 (biochemical reaction): Lathosterol => 7-dehdrocholesterol
   catalyst: Sc5d
   PMID 23558541
24. id3a501cea (biochemical reaction): 4α-formyl-5α-
cholesta-8,24-dien-3β-ol => 4α-carboxyzymosterol
   catalyst: Msmo1
   rhea 46481, PMID 23583456
   EC:1.14.18.9
25. id874dcb8d (biochemical reaction): Cholestadienol => 7-dehydodesmosterol
   catalyst: Sc5d
   rhea 34004
26. id904be5f5 (biochemical reaction): 4-methyl-4-carboxy
zymosterone => 3-keto-4alpha-methyl-zymosterol
   catalyst: Nsdhl (species_9)
   rhea 33448
   EC:1.1.1.170
27. idee42014b (biochemical reaction): others => c3e0a
28. idf4b93348: Srebf2 => c731c
29. idad096071 (biochemical reaction): 4,4-dimethylcholesta-8,11,24-trienol => 14-demethyl-lanosterol
   catalyst: Tm7fs2
   rhea 18563
   EC:1.3.1.70
30. id2c66cd62 (inhibition): Cholesterol => Dhcr24 (species_100)
31. dcad8 (inhibition): Cholesterol => Dhcr24 (species_122)
32. id244ff6c8 (biochemical reaction): IPP => Farnesyl-PP
   rhea 19362
   EC:2.5.1.10
33. aad93: Desmosterol => Srebf2
34. a4192: 4,4-dimethylcholest-8-enol => 4-methyl-4-carboxy
zymostenone
   catalyst: Msmo1
   rhea 62777, PMID 23558541
   EC:1.14.18.9
35. id38d3eb7e (biochemical reaction): 3beta-hydroxylanost-
8-en-32-al => 4,4-dimethylcholesta-8,14-dienol
   catalyst: Cyp51A1
   PMID 23583456
   EC:1.14.14.154
36. idb0a2c672 (biochemical reaction): 4α-hydroxymethyl-
5α-cholesta-8,24-dien-3β-ol => 4α-formyl-5α-
cholesta-8,24-dien-3β-ol
   catalyst: Msmo1
   rhea 46477, PMID 23583456
   EC:1.14.18.9
37. id749202e1 (biochemical reaction): Cholesterol => 24S-hydroxycholesterol
   catalyst: Cyp46a1
   rhea 22717
   EC:1.14.14.25
38. id53a34e08: 4alpha-methylcholest-8-en-3beta-ol => 4α-carboxy-5α-
cholesta-8-en-3β-ol
   catalyst: Msmo1
   rhea 62781
   EC:1.14.18.9
39. ff17b (biochemical reaction): 7-dehydodesmosterol => 7-dehdrocholesterol
   catalyst: Dhcr24 (species_100)
   rhea 36397, PMID 23558541
40. id38ead5e7 (biochemical reaction): 14-demethyl-lanosterol => 4α-hydroxymethyl-4β-methyl-
5α-cholesta-8,24-dien-3β-ol
   catalyst: Msmo1
   rhea 47061, PMID 23583456
   EC:1.14.18.9
41. idf345d5ea (biochemical reaction): Zymosterol => Cholestadienol
   catalyst: Ebp
   rhea 34000
   EC:5.3.3.5
42. idcb91214: 25-hydroxycholesterol => Srebf1
43. id469a490c: Srebf1 => c1a72
44. idc477ee2a: Nr1h3 => Srebf1
   From the LipidMaps drawing, it is unclear if only Nr1h3 influences Srebf1, or the group Nr1h2/3 does this.
45. id6ad03ab (biochemical reaction): Squalene => Squalene-2,3-epoxide
   catalyst: Sqle
   rhea 25283
   EC:1.14.14.17
46. id57690b3f (biochemical reaction): HMG-CoA => Mevalonic acid
   catalyst: Hmgcr
   rhea 15991
   EC:1.1.1.34
47. id551b71e9 (biochemical reaction): Cholesterol => 4beta-hydroxycholesterol
   rhea 46129
   EC:1.14.14.1
48. id6bf4d8b9 (biochemical reaction): Squalene-2,3-epoxide => Diepoxy-squalene
   catalyst: Sqle
   EC:1.14.14.17
49. id482fbab5 (biochemical reaction): Lanosterol => 32-hydroxylanosterol
   catalyst: Cyp51A1
   EC:1.14.14.154
50. iddf348d19 (biochemical reaction): Lanosterol => 24,25-dihydrolanosterol
   catalyst: Dhcr24 (species_100)
   rhea 33920, PMID 23558541, PMID 9291139
   EC:1.3.1.72
51. idfc6633e2 (biochemical reaction): 4α-formyl-4β-methyl-5α-
cholesta-8-en-3β-ol => 4-methyl-4-carboxy
zymostenone
   catalyst: Msmo1
   rhea 46825, PMID 23583456
   EC:1.14.18.9
52. idd9f102da: Srebf1 => b666f + Fatty acid biosynthesis
53. dacb6 (biochemical reaction): 3-keto-4alpha-methyl-zymosterol => 4-alpha-methyl-cholest-8-enone
   catalyst: Dhcr24 (species_100)
   PMID 23558541
54. d1ca9 (biochemical reaction): 14-demethyl-lanosterol => 4,4-dimethylcholest-8-enol
   catalyst: Dhcr24 (species_100)
   rhea 46857, PMID 23558541
55. id611397ba (biochemical reaction): Cholesterol => 7alpha-hydroxycholesterol
   catalyst: Cyp7a1
   rhea 21813
   EC:1.14.14.23
56. ce2ee (biochemical reaction): 4-methyl-4-carboxy
zymosterone => 4-methyl-4-carboxy
zymostenone
   catalyst: Dhcr24 (species_100)
   PMID 23558541
57. id2165080a (biochemical reaction): 4,4-dimethylcholesta-8,11,24-trienol => 4,4-dimethylcholesta-8,14-dienol
   catalyst: Dhcr24 (species_100)
   PMID 23558541
58. b47b7: Lanosterol => 4,4-dimethylcholesta-8,11,24-trienol
   catalyst: Cyp51A1
   rhea 25287, PMID 23558541
   EC:1.14.14.154
59. id57f60777 (biochemical reaction): 4α-formyl-5α-
cholesta-8-en-3β-ol => 4α-carboxy-5α-
cholesta-8-en-3β-ol
   catalyst: Msmo1
   rhea 46845, PMID 23583456
   EC:1.14.18.9
60. d5270 (biochemical reaction): 4alpha-methyl zymosterol => 4alpha-methylcholest-8-en-3beta-ol
   PMID 23558541
61. id3a9081b8 (biochemical reaction): Mevalonate-5-P => Mevalonate-5-PP
   catalyst: Pmvk
   rhea 16342
   EC:2.7.4.2
62. ida58d2ffd (biochemical reaction): Acetyl-CoA => Acetoacetyl-CoA
   catalyst: c731c
   rhea 21037
   EC:2.3.1.9
63. id73111287 (biochemical reaction): Zymosterone => Zymosterol
   catalyst: Hsd17b7
   rhea 33460
   EC:1.1.1.270
64. d3008 (biochemical reaction): Cholestadienol => Lathosterol
   catalyst: Dhcr24 (species_100)
   rhea 13687, PMID 23558541
65. idacd166aa (biochemical reaction): 24,25-dihydrolanosterol => lanost-8-en-
3beta,30-diol
   catalyst: Cyp51A1
   PMID 23583456
   EC:1.14.14.154
66. bdc80: Srebf2 => a0779
67. id5218a753 (biochemical reaction): Farnesyl-PP => PreSqualene-PP
   catalyst: Fdft1
   rhea 22673
   EC:2.5.1.103
68. id8fd6bed2 (biochemical reaction): lanost-8-en-
3beta,30-diol => 3beta-hydroxylanost-
8-en-32-al
   catalyst: Cyp51A1
   PMID 23583456
   EC:1.14.14.154
69. e98b2 (biochemical reaction): 4,4-dimethylcholesta-8,14-dienol => 4,4-dimethylcholest-8-enol
   catalysts: a19bf, Tm7fs2
   rhea 46813, PMID 23558541
   EC:1.3.1.70
70. idc1078c90 (biochemical reaction): Desmosterol => Cholesterol
   catalyst: Dhcr24 (species_122)
   rhea 36393, PMID 23558541
   EC:1.3.1.72
71. e1293: 24,25-dihydrolanosterol => 4,4-dimethylcholesta-8,14-dienol
   catalyst: Cyp51A1
   rhea 45961, PMID 23558541
   EC:1.14.14.154
72. cbdab (biochemical reaction): 4-alpha-methyl-cholest-8-enone => 4alpha-methylcholest-8-en-3beta-ol
   catalyst: Hsd17b7
   rhea 46833, PMID 23558541
   EC:1.1.1.270
73. e4ff7: Desmosterol => be5a1
74. id607ddba5: Desmosterol => Nr1h3
   PMID 22156476
   Desmosterol significantly increases protein levels of Nr1h3 (see ref. for more details)
75. id8526d8f (biochemical reaction): 4α-carboxyzymosterol => Zymosterone
   catalyst: Nsdhl (species_119)
   rhea 33456, PMID 23583456
   EC:1.1.1.170
76. id7876c265 (biochemical reaction): Isopentenyl-PP => Dimethylallyl-PP
   catalyst: bf311
   rhea 23285
   EC:5.3.3.2
77. idabfebcbe (biochemical reaction): 4α-hydroxymethyl-4β-methyl-
5α-cholesta-8,24-dien-3β-ol => 4α-formyl-4β-methyl-
5α-cholesta-8,24-dien-3β-ol
   catalyst: Msmo1
   rhea 47065, PMID 23583456
   EC:1.14.18.9
78. id7ed85df8 (biochemical reaction): 4α-carboxy-5α-
cholesta-8-en-3β-ol => Zymostenone
   catalyst: Nsdhl (species_119)
   rhea 46849, PMID 23583456
   EC:1.1.1.170
79. ide48549e2 (biochemical reaction): Acetoacetyl-CoA => HMG-CoA
   catalyst: a0779
   rhea 10189
   EC:2.3.3.10
80. id8cb11a5f (biochemical reaction): 4alpha-methyl zymosterol => 4α-hydroxymethyl-
5α-cholesta-8,24-dien-3β-ol
   catalyst: Msmo1
   rhea 46473, PMID 23583456
   EC:1.14.18.9
81. idd1adf419 (biochemical reaction): 32-hydroxylanosterol => 32-Oxolanosterol
   catalyst: Cyp51A1
   EC:1.14.14.154
82. id7b16c8a0 (biochemical reaction): 7-dehdrocholesterol => Vitamin D metabolism
83. id861a2160 (biochemical reaction): 3-keto-4alpha-methyl-zymosterol => 4alpha-methyl zymosterol
   catalyst: Hsd17b7
   rhea 36380
   EC:1.1.1.270
84. id74927569 (biochemical reaction): Acetyl-CoA => HMG-CoA
   rhea 10189
   EC:2.3.3.10
85. id21be714f (biochemical reaction): 4α-formyl-4β-methyl-
5α-cholesta-8,24-dien-3β-ol => 4-methyl-4-carboxy
zymosterone
   catalyst: Msmo1
   rhea 47069, PMID 23583456
   EC:1.14.18.9
86. id52f0d840 (biochemical reaction): Dimethylallyl-PP => Geranyl-PP
   catalyst: b514b
   rhea 22409
   EC:2.5.1.1
87. b4ade (biochemical reaction): PreSqualene-PP => Squalene
   catalyst: Fdft1
   rhea 22229
   EC:2.5.1.103
88. ide6988cf4 (biochemical reaction): 4alpha-methylcholest-8-en-3beta-ol => 4α-hydroxymethyl-5α-
cholesta-8-en-3β-ol

   catalyst: Msmo1
   rhea 46837
   EC:1.14.18.9
89. id48a58096 (biochemical reaction): Cholesterol => 27-hydroxycholesterol
   catalyst: Cyp27a1
90. id1586f5fd (biochemical reaction): b666f => others
91. a101d: 25-hydroxycholesterol => be5a1
92. a958f (biochemical reaction): 4-methyl-4-carboxy
zymostenone => 4-alpha-methyl-cholest-8-enone
   catalyst: Nsdhl (species_9)
   rhea 46829, PMID 23558541
   EC:1.1.1.170
93. a20b4: Srebf1 => Mylip (IDOL)

This is WP4346 (SBML model, repository egonw/lipidmaps-wp-curation).

Publication: PMID 23583456, PMID 23558541, PMID 20923771

This pathway is inspired by the Lipidmaps>Sterol lipids expended pathway display [https://lipidmaps.org/pathway/pathways_maps] and extended with Scheme 1 from Acimovic et al (2013 [https://www.ncbi.nlm.nih.gov/pubmed/23558541]). Literature suggests that cholesterol synthesis preferentially starts with the Bloch pathway, however there is a shift to the Kandutsch-Russell part via lathosterol (Bae et al, 1997[https://www.ncbi.nlm.nih.gov/pubmed/9291139]).
Dashed lines indicate that multiple steps are involved to create the final product. Several regulatory effects concerning the metabolites of cholesterol have been indicated as well. The content from the Bloch and Kandutsch-Russel pathways have been checked against literature, and differences compared to the original LipidMaps pathway have been coloured turquoise.
[CONVERSION:id75811cb1] Interaction is not connected [CATALYSIS:f81e0] Interaction is not connected [STIMULATION:e4ff7] Invalid interaction type. [STIMULATION:id469a490c] Invalid interaction type. [INHIBITION:dcad8] Invalid interaction type. [INHIBITION:id2c66cd62] Invalid interaction type. [STIMULATION:idd9f102da] Invalid interaction type. [STIMULATION:idf4b93348] Invalid interaction type. [STIMULATION:bdc80] Invalid interaction type. [STIMULATION:idc477ee2a] Invalid interaction type. [STIMULATION:id607ddba5] Invalid interaction type. [STIMULATION:a20b4] Invalid interaction type. [STIMULATION:a101d] Invalid interaction type. [CATALYSIS:id115479da] Interaction edge is invalid (one end is not connected). [ARROW:id84c482b9] Invalid interaction type "ARROW" as an output from reaction. [-:-] Miriam data (PUBMED: 23558541) for d3008 already exists. Ignoring... [-:-] Miriam data (PUBMED: 23558541) for ce2ee already exists. Ignoring... [-:-] Miriam data (PUBMED: 23558541) for b43bb already exists. Ignoring... [-:-] Miriam data (PUBMED: 23558541) for id2165080a already exists. Ignoring... [-:-] Miriam data (PUBMED: 23558541) for dacb6 already exists. Ignoring... [-:-] Miriam data (PUBMED: 23558541) for d1ca9 already exists. Ignoring... [UnknownPositiveInfluenceReaction:e1293] Reaction should contain only one reactant and one product. [UnknownPositiveInfluenceReaction:b47b7] Reaction should contain only one reactant and one product. [ReducedPhysicalStimulationReaction:idd9f102da] Reaction should contain only one reactant and one product. [-:-] Miriam data (PUBMED: 23558541) for a4192 already exists. Ignoring... [UnknownPositiveInfluenceReaction:a4192] Reaction should contain only one reactant and one product. [-:-] Miriam data (PUBMED: 23558541) for iddf348d19 already exists. Ignoring... [-:-] Miriam data (PUBMED: 23558541) for a958f already exists. Ignoring... [UnknownPositiveInfluenceReaction:id53a34e08] Reaction should contain only one reactant and one product. [-:-] Miriam data (PUBMED: 23558541) for cbdab already exists. Ignoring... [UnknownPositiveInfluenceReaction:ida256d51e] Reaction should contain only one reactant and one product. [-:-] Miriam data (PUBMED: 23558541) for ff17b already exists. Ignoring... [UnknownPositiveInfluenceReaction:a92d2] Reaction should contain only one reactant and one product. [-:-] Miriam data (PUBMED: 23558541) for e98b2 already exists. Ignoring... [Complex:a7a65] Empty element is invalid [Complex:b6286] Empty element is invalid [Complex:ae0aa] Empty element is invalid